Regulated operon: tagAB
Species: Bacillus subtilis 168
Database: DBTBS 4.1

Genes; Synonyms; Direction; Genome position; function, COG ID and conserved groups, where given
tagA; +; 3681370..3682140; COG1922M; tagA-STA
tagB; +; 3682173..3683318; COG1887M
Operon evidence: Genome analysis
Reference: Mauel C, et al. (1994)
Comments: Integrational plasmids showed that tagC does not belong to the proposed tabAB operon
Binding factor
Regulation; Location; Absolute position; Binding seq.(cis-element); Experimental evidence
PhoP; Negative; -70:+16; 3681225..3681310; GGAAACATATTTAAATTTAATGTAAAGATAATGTTAATCCTTTGTTGAAGATTTATGTTAAAATATAAGGTAGCTTGATTTTGCTT
Liu W, et al. (1998): DB FT
PhoP; Negative; +28:+57; 3681322..3681351; CGGTTTTTAACTATATAAATAGAATCTTAA
Liu W, et al. (1998): DB FT
PhoP; Negative; +79:+115; 3681375..3681415; AACAGAGACTATTCACAATATTCCTTATGTTAACAGTAACT
Liu W, et al. (1998): DB FT
SigA; Promoter; -42:+5; 3681253..3681299; TAATGTTAATCCTTTGTTGAAGATTTATGTTAAAATATAAGGTAGCT
Mauel C, et al. (1995): PE
Terminator sequence; Absolute position; Position from stop codon; Free energy [kcal/mol]
Downstream of
ATGATGACACTTGTTCAAAACAGAACAAGTGTTCTTTTTTCTATTGAAT >>>>>>>>>>> <<<<<<<<<<<
tagB
